ARG-tRNAs (cpd22281) in ModelSEED biochemistry

formula C28H35N11O21P3R, charge -2; SMILES *OP(=O)(O)OC[C@H]1O[C@@H](n2ccc(N)nc2=O)[C@H](O)[C@@H]1OP(=O)([O-])OC[C@H]1O[C@@H](n2ccc(N)nc2=O)[C@H](O)[C@@H]1OP(=O)([O-])OC[C@H]1O[C@@H](n2cnc3c(N)ncnc32)[C@H](O)[C@@H]1O

Synonyms: TRNA(ARG); a tRNAArg

MetaCyc ARG-tRNAs

Formed in:
- Charged-ARG-tRNAs + General-Protein-Substrates <=> ARG-tRNAs + Protein-L-Arginines (rxn19183, EC 2.3.2.8)
- Charged-ARG-tRNAs + General-Protein-Substrates <=> ARG-tRNAs + Protein-N-terminal-L-Arginine (rxn40949, EC 2.3.2.8)
- Charged-ARG-tRNAs + N-terminal-L-cysteine-sulfinate <=> ARG-tRNAs + L-arginyl-3-sulfino-L-alaninyl-Peptides (rxn43081)
- Charged-ARG-tRNAs + N-terminal-L-cysteine-sulfonate <=> ARG-tRNAs + L-arginyl-3-sulfo-L-alaninyl-Peptides (rxn44922)
- Charged-ARG-tRNAs + L-Glutamyl-Peptides <=> H+ + ARG-tRNAs (rxn45105)
- Charged-ARG-tRNAs + Proteins-With-N-Terminal-Asp <=> ARG-tRNAs + L-arginyl-L-aspartyl-Peptides (rxn46797)
Consumed in:
- ATP + L-Arginine + ARG-tRNAs <=> PPi + AMP + H+ + Charged-ARG-tRNAs (rxn19182, EC 6.1.1.19)
- ATP + L-Arginine + ARG-tRNAs <=> PPi + AMP (rxn41927, EC 6.1.1.19)